Caption: Hypothetical metabolic network of Francisella tularensis. The pathways are predicted on the basis of the genome sequences and earlier biochemical studies (Gyuranecz et al., ; Meibom and Charbit, ; Raghunathan et al., ; Barel et al., ). Potential carbon substrates are indicated by red boxes. Major metabolic products are indicated by yellow boxes. Reactions of the glycolytic pathway (EMP) and gluconeogensis (GN) are indicated by red arrows. Reactions of the pentose phosphate pathway (PPP) and the citrate cycle (TCA) are indicated by blue and green arrows, respectively. The interconnection between Gly and Ser includes the glycine cleavage system.
Paper: Differential Substrate Usage and Metabolic Fluxes in Francisella tularensis Subspecies holarctica and Francisella novicida. Fan Chen, et al. Front Cell Infect Microbiol. 2017;7:275. PMC5478678, F1
Pathway figure: Hypothetical metabolic network of Francisella tularensis
